Ligand: Pcdhgc5
Organism: Mus musculus

Receptors in cell-cell communication lists:
1. Pcdhgc5: listed by CellChatDB v2, ConnectomeDB2025; PCDH signalling; cell-cell contact; PMID 35253643, 32694982, 25171406